Pathway: starch biosynthesis
Organism: Ipomoea batatas (Sweet potato) (Convolvulus batatas)

Class: Glycan biosynthesis

Member: Granule-bound starch synthase 1, chloroplastic/amyloplastic, gene WAXY, UniProt Q42857, EC 2.4.1.242
  an NDP-alpha-D-glucose + [(1->4)-alpha-D-glucosyl](n) = [(1->4)-alpha-D-glucosyl](n+1) + a ribonucleoside 5'-diphosphate + H(+) [RHEA:15873]
  Location: Plastid, chloroplast. Plastid, amyloplast
